Transferred to 1.14.13.23
EC 1.14.99.13
Class: Oxidoreductases > Acting on paired donors, with incorporation or reduction of molecular oxygen > Miscellaneous

[Comment]
- Transferred entry: 3-hydroxybenzoate 4-monooxygenase. Now EC 1.14.13.23, 3-hydroxybenzoate 4-monooxygenase

[History]
- EC 1.14.99.13 created 1972, deleted 1984
